Alterations of Sphingolipid and Phospholipid Pathways and Ornithine Level in the Plasma as Biomarkers of Parkinson’s Disease
Alterations of Sphingolipid and Phospholipid Pathways and Ornithine Level in the Plasma as Biomarkers of Parkinson’s Disease. Kuo-Hsuan Chang, et al. Cells. 2022 Feb;11(3):395. PMC8834036, F5

Map of metabolic changes in PD compared to the controls. (a) Sphingolipid and related glycerophospholipid biosynthetic pathways; (b) methionine cycle; (c) transsulfuration pathway; (d) folate cycle; (e) glycine, serine, and threonine pathway; (f) creatine synthesis pathway; (g) urea cycle; (h) ornithine–proline–glutamate pathway; (i) nitric oxide (NO) synthesis pathway; (j) biopterin cycle. AAG: alkyl acylglycerol; BH4: tetrahydrobiopterin; BH2: dihydrobiopterin; DAG: diacylglycerol; dihydroSM: dihydrosphingomyelin; DOPA: dopamine; FAA: free fatty acid; LysoPC: lysophosphatidylcholine; PC: phosphatidylcholine; PCp: phosphatidylcholine-plasmalogen; PE: phosphatidylethanolamine; PEp: phosphatidylethanolamine-plasmalogen; SM: sphingomyelin; SAM: S-S-adenosyl methionine; SAH: S-adenosyl homocysteine; TCA: tricarboxylic acid.
